CSF3 (colony stimulating factor 3 (granulocyte))
Signalling relations curated in SPIKE. Organism: Homo sapiens.

- Member of: Class-I helical cytokines (family)
- Upstream: SPI1 activates (+) CSF3 by transcription regulation [Rosmarin 2005, PMID 15676205]
- Upstream: NFkB activates (+) CSF3 by transcription regulation [Hierholzer 2002, PMID 11995880] [Shin 1999, PMID 10343541]
- Downstream: CSF3 activates (+) CSF3R by physical interaction [Rosmarin 2005, PMID 15676205]